Optic neuritis
KEGG disease H01717
Category: Nervous system disease

Optic neuritis is a demyelinating inflammatory disease of the optic nerve that presents with an abrupt loss of vision. The majority of patients are between the ages of 20 and 50 years, with a mean age ranging from 30 to 35 years. It occurs more commonly in women than in men. The onset is usually with pain on eye movement in one eye and subacute visual loss. One-third of patients have a mildly edematous optic disc. The visual disturbance resolves in 95% of cases. Many cases of optic neuritis are associated with multiple sclerosis or neuromyelitis optica or can occur in isolation. Occasionally, optic neuritis can result from infectious processes involving the paranasal sinuses or occur in the course of a systemic viral infection. High-dosed intravenous methylprednisolone therapy speeds recovery but does not improve the final outcome. For patients judged to be at high risk of developing multiple sclerosis, immune prophylaxis with beta-interferon or glatiramer acetate is recommended.

[Drugs]
- Dexamethasone sodium phosphate
- Hydrocortisone
- Prednisolone
- Methylprednisolone
- Corticotropin
- Cortisone acetate

[Classification]
- Human diseases in ICD-11 classification > 09 Diseases of the visual system > Disorders of the visual pathways or centres > 9C40  Disorder of the optic nerve

[Comment]
- See also H01490 Multiple sclerosis and H01491 Neuromyelitis optica.

[Cross-references]
- ICD-11: 9C40.1
- ICD-10: H46
- MeSH: D009902

[References]
- Pedro-Egbe CN et al. Visual outcome following optic neuritis: a 5-year review. Niger J Clin Pract 15:311-4 (2012) doi:10.4103/1119-3077.100628
- Gal RL et al. Corticosteroids for treating optic neuritis. Cochrane Database Syst Rev CD001430 (2015) doi:10.1002/14651858.CD001430.pub4
- Wilhelm H and Schabet M. The Diagnosis and Treatment of Optic Neuritis. Dtsch Arztebl Int 112:616-25; quiz 626 (2015) PMID:26396053 [drug]
